Na+-Cl− cotransporter (NCC) regulation by the cullin-3 (CUL3)/kelch-like 3 (KLHL3)-with no lysine (WNK)-STE20/SPS-1-related proline/alanine-rich kinase (SPAK)/oxidative stress response kinase (OSR1) pathway
The CUL3/KLHL3-WNK-SPAK/OSR1 pathway as a target for antihypertensive therapy. Mohammed Z. Ferdaus, et al. Am J Physiol Renal Physiol. 2016 Jun 1;310(11):F1389-F1396. PMC4935775, F1

Model of Na+-Cl− cotransporter (NCC) regulation by the cullin-3 (CUL3)/kelch-like 3 (KLHL3)-with no lysine (WNK)-STE20/SPS-1-related proline/alanine-rich kinase (SPAK)/oxidative stress response kinase (OSR1) pathway. NCC is phosphorylated at several residues by the kinases SPAK and OSR1, which leads to its activation. SPAK and OSR1 are phosphorylated and activated by WNK kinases. Ubiquitination of WNK kinases by an E3 ubiquitin (Ub) ligase complex consisting of a scaffold protein (CUL3), a substrate adaptor (KLHL3), and a ubiquitin ligase (RING) tags them for proteasomal degradation, decreasing their abundance. According to this scheme, high WNK abundance stimulates NCC, leading to NaCl retention, whereas reduced WNK kinase abundance decreases NCC activation, reducing NaCl retention. Only WNK4 is shown since current data suggest it is the major WNK regulating NCC along the distal convoluted tubule, although WNK1 may also play a role under certain conditions.

Possible Homo sapiens genes, matched automatically to the figure's text: OSR1, KLHL3, CUL3
